3,3'-diethylthiacarbocyanine iodide
Homo sapiens, Comparative Toxicogenomics Database, MeSH C072030

3,3'-diethylthiacarbocyanine iodide results in decreased activity of protein:
- KCNH2 (PMID 28551711)
